Betacoronavirus (excluding SARS and MERS) spike glycoprotein
KEGG ortholog K24325
Symbol: S

Functional classification:
KEGG Orthology (KO) > Brite Hierarchies > Viral protein families > Viral proteins
KEGG Orthology (KO) > Brite Hierarchies > Viral protein families > Viral fusion proteins
Viral proteins > +ssRNA viruses > Coronavirus
Viral fusion proteins > Class I fusion proteins > Coronaviridae
Virus entry [br03220.html] > Viral entry protein - non-protein receptor interactions
Virus entry: animal viruses [br03222.html] > Entry protein - receptor protein interactions
Virus entry: animal viruses [br03222.html] > Entry protein - non-protein receptor interactions

References:
Mounir S and Talbot PJ. Molecular characterization of the S protein gene of human coronavirus OC43. J Gen Virol 74 ( Pt 9):1981-7 (1993) PMID:8376972
